Hyperinsulinism-Hyperammonemia Syndrome
Source: PathBank, through Pathway Commons. Organism: Homo sapiens.
Genes (23): ABAT, ALDH4A1, ALDH5A1, CAD, CPS1, EARS2, GAD1, GCLC, GCLM, GFPT1, GLS2, GLUD1, GMPS, GNPNAT1, GOT2, GPT, GPT2, GSR, GSS, NADSYN1, NAGK, PPAT, QARS1
Small molecules (41): 1-pyrroline-5-carboxylic acid; 2-oxoglutaric acid; 5'-xanthylic acid; 5-O-phosphono-alpha-D-ribofuranosyl diphosphate; 5-phospho-beta-D-ribosylamine; ADP; ADP-D-ribose; ATP; Coenzyme A; L-alanine; L-aspartic acid; L-cysteine; L-gamma-glutamyl-L-cysteine; L-glutamic acid; L-glutamine; N-acetyl-D-glucosamine 6-phosphate; NAD(+); NADH; acetyl-CoA; adenosine 5'-monophosphate; alpha-D-glucosamine 6-phosphate; ammonia; carbamoyl phosphate; carbon dioxide; carbonic acid; chitin; deamido-NAD(+); diphosphate(4-); gamma-aminobutyric acid; glutathione; glutathione disulfide; glycine; guanosine 5'-monophosphate; keto-D-fructose 6-phosphate; oxaloacetic acid; phosphate(3-); phosphoric acid; pyruvic acid; succinic acid; succinic semialdehyde; water
The pairs below are inferred automatically from reactions and complexes. Any citations are for those, not for the pair itself.

Binary relations derived from the pathway's reactions:
- ABAT catalyses a step that precedes the step catalysed by ALDH4A1 [PMID 454616, 2088925, 7721088, 10407778, 15304357, 15663181]; EARS2 [PMID 2925663, 7721088, 7851425, 8155713, 8269919, 8786138 and 4 more]; GAD1 [PMID 7851425, 10673368, 11238307]; GCLC, GCLM [PMID 7851425, 9675072, 11238307, 16608839]; GLUD1, PPAT; GOT2 [PMID 754189, 1973834, 3346220, 4052435, 6930651, 7721088 and 9 more]; GPT2 [PMID 7851425, 11238307, 11863375]; GPT [PMID 1931970, 7851425, 11238307].
- ALDH4A1 catalyses a step that precedes the step catalysed by ABAT [PMID 454616, 2088925, 3944130, 7721088, 8621661, 9700195 and 4 more]; CPS1, GLS2, GLUD1; GOT2 [PMID 454616, 500817, 754189, 1973834, 2088925, 3346220 and 15 more]; GPT2 [PMID 3944130, 8621661, 11863375, 22516612]; GPT [PMID 1931970, 3944130, 8621661, 22516612].
- CAD catalyses a step that precedes the step catalysed by ABAT [PMID 19472]; GAD1 [PMID 19472, 1924293, 2565865, 4684686, 8088791, 8619816 and 4 more]; GCLC, GCLM [PMID 19472, 4684686, 7826375, 8619816, 9675072, 10515893 and 3 more]; GOT2, PPAT; GPT2 [PMID 19472, 6469715, 10347152, 11863375]; GPT [PMID 19472, 1931970, 4684686, 6469715, 8619816, 9119391 and 2 more].
- GAD1 catalyses a step that precedes the step catalysed by ABAT [PMID 7851425, 10673368].
- Each of GCLC, GCLM catalyses a step that precedes the step catalysed by GSS [PMID 447639, 7646467, 7826375, 8896573, 9675072, 10369661 and 1 more]; NAGK.
- GFPT1 catalyses a step that precedes the step catalysed by ABAT [PMID 11842094]; GAD1 [PMID 1460020, 1924293, 8088791, 10198162, 10673368, 11842094 and 4 more]; GCLC, GCLM [PMID 1460020, 7826375, 9675072, 10198162, 10515893, 10733484 and 4 more]; GNPNAT1 [PMID 1460020, 10198162, 11842094, 18675810, 21310273]; GOT2, PPAT; GPT2 [PMID 1460020, 10198162, 11842094, 11863375]; GPT [PMID 1460020, 1931970, 9119391, 10198162, 11842094, 11863375 and 1 more].
- GLS2 catalyses a step that precedes the step catalysed by ABAT [PMID 17267261]; ALDH4A1; CPS1 [PMID 3214421, 6249820, 10620514, 11015561]; GLUD1 [PMID 429360, 3214421, 10620514, 11015561, 11903050, 12054821]; GOT2 [PMID 3214421, 4052435, 10620514, 11015561, 26902786, 31422819]; GPT2 [PMID 11863375, 17267261]; GPT [PMID 1931970, 17267261].
- GLUD1 catalyses a step that precedes the step catalysed by ABAT, ALDH4A1, CPS1, GPT, GPT2; GOT2 [PMID 429360, 4052435, 11903050, 12054821, 26902786, 31422819].
- GMPS catalyses a step that precedes the step catalysed by ABAT [PMID 8089153]; GAD1 [PMID 1924293, 7706277, 8088791, 8089153, 10673368, 14691540 and 3 more]; GCLC, GCLM [PMID 7706277, 7826375, 8089153, 9675072, 10515893, 10733484 and 3 more]; GOT2, PPAT; GPT2 [PMID 8089153, 11863375]; GPT [PMID 1931970, 7706277, 8089153, 9119391, 11863375, 23816837].
- GNPNAT1 catalyses a step that precedes the step catalysed by NAGK.
- GOT2 catalyses a step that precedes the step catalysed by ABAT [PMID 754189, 1973834, 3346220, 4052435, 6930651, 7721088 and 9 more]; ALDH4A1 [PMID 454616, 754189, 1973834, 2088925, 3346220, 6930651 and 3 more]; CAD, PPAT; EARS2 [PMID 754189, 9537447, 15779907, 17442055, 20191298, 21527544 and 1 more]; GAD1 [PMID 10673368, 17442055, 21998747]; GCLC, GCLM [PMID 9675072, 16608839, 17442055, 21998747]; GLUD1 [PMID 429360, 4052435, 11903050, 12054821, 26902786, 31422819]; GPT2 [PMID 4052435, 11863375, 17442055, 19360321, 21998747, 26902786 and 1 more]; GPT [PMID 1931970, 17442055, 21998747].
- GPT catalyses a step that precedes the step catalysed by ABAT [PMID 1931970, 7851425, 11238307]; ALDH4A1, GLUD1, PPAT; EARS2 [PMID 1931970]; GAD1 [PMID 1924293, 1931970, 8088791, 10673368, 11863375]; GCLC, GCLM [PMID 1931970, 9675072, 11863375, 16608839]; GOT2 [PMID 1931970, 17442055, 21998747].
- GPT2 catalyses a step that precedes the step catalysed by ABAT [PMID 7851425, 11238307, 11863375]; ALDH4A1, GLUD1, PPAT; EARS2 [PMID 11863375, 15779907, 19360321]; GAD1 [PMID 1924293, 8088791, 10673368, 11863375]; GCLC, GCLM [PMID 9675072, 11863375, 16608839]; GOT2 [PMID 4052435, 11863375, 17442055, 19360321, 21998747, 26902786 and 1 more].
- NADSYN1 catalyses a step that precedes the step catalysed by ABAT [PMID 12547821]; GAD1 [PMID 1924293, 8088791, 10673368, 12547821, 14691540, 16759710 and 1 more]; GCLC, GCLM [PMID 7826375, 9675072, 10515893, 10733484, 12547821, 12663448 and 1 more]; GOT2, PPAT; GPT2 [PMID 11863375, 12547821]; GPT [PMID 1931970, 9119391, 11863375, 12547821].
- PPAT catalyses a step that precedes the step catalysed by ABAT [PMID 8106516]; CAD, GFPT1, GMPS, GOT2, NADSYN1; GAD1 [PMID 762062, 1924293, 4348202, 4726295, 8088791, 8106516 and 7 more]; GCLC, GCLM [PMID 762062, 4348202, 4726295, 7826375, 8106516, 8380692 and 7 more]; GPT2 [PMID 8106516, 8380692, 9108165, 11863375]; GPT [PMID 762062, 1931970, 4348202, 4726295, 8106516, 8380692 and 4 more]; QARS1 [PMID 762062, 4348202, 4726295, 8188258, 8380692, 18388293].
- Each of 1-pyrroline-5-carboxylic acid, NADH is consumed under control of ALDH4A1.
- acetyl-CoA is consumed under control of GNPNAT1.
- water is consumed under control of ALDH4A1, CPS1, GLS2, GLUD1, NADSYN1.
- ATP is consumed under control of CPS1, NADSYN1, QARS1.
- Each of glycine, L-gamma-glutamyl-L-cysteine is consumed under control of GSS.
- 5'-xanthylic acid is consumed under control of GMPS.
- Each of N-acetyl-D-glucosamine 6-phosphate, ADP-D-ribose is consumed under control of NAGK.
- NAD(+) is consumed under control of ALDH4A1, GLUD1.
- alpha-D-glucosamine 6-phosphate is consumed under control of GNPNAT1 [PMID 18675810].
- keto-D-fructose 6-phosphate is consumed under control of GFPT1.
- L-glutamic acid is consumed under control of ABAT, ALDH4A1, GAD1, GCLC, GCLM, GLUD1, GOT2, GPT, GPT2, PPAT.
- Each of ammonia, carbon dioxide is consumed under control of CPS1.
- succinic semialdehyde is consumed under control of ABAT, ALDH5A1.
- Each of glutathione, glutathione disulfide is consumed under control of GSR.
- gamma-aminobutyric acid is consumed under control of ABAT.
- L-alanine is consumed under control of GPT, GPT2 [PMID 11863375].
- Each of L-aspartic acid, oxaloacetic acid is consumed under control of GOT2.
- Each of 5-O-phosphono-alpha-D-ribofuranosyl diphosphate, 5-phospho-beta-D-ribosylamine is consumed under control of PPAT.
- L-cysteine is consumed under control of GCLC, GCLM.
- L-glutamine is consumed under control of CAD, GLS2, GMPS, NADSYN1, QARS1; GFPT1 [PMID 1460020, 10198162, 11842094]; PPAT [PMID 8106516, 8380692, 9108165].
- deamido-NAD(+) is consumed under control of NADSYN1 [PMID 12547821].
- carbonic acid is consumed under control of CAD.
- 2-oxoglutaric acid is consumed under control of ABAT, EARS2, GOT2, GPT, GPT2.
- pyruvic acid is consumed under control of GPT, GPT2.
- 1-pyrroline-5-carboxylic acid is used to produce L-glutamic acid, NADH.
- Each of acetyl-CoA, alpha-D-glucosamine 6-phosphate is used to produce Coenzyme A, N-acetyl-D-glucosamine 6-phosphate.
- water is used to produce 2-oxoglutaric acid, ADP, L-glutamic acid, NAD(+), NADH, ammonia, carbamoyl phosphate, diphosphate(4-), phosphoric acid; adenosine 5'-monophosphate [PMID 8955160, 9676430].
- ATP is used to produce ADP, L-glutamic acid, L-glutamine, NAD(+), adenosine 5'-monophosphate, carbamoyl phosphate, diphosphate(4-), phosphate(3-), phosphoric acid.
- Each of glycine, L-gamma-glutamyl-L-cysteine, glutathione disulfide is used to produce glutathione.
- 5'-xanthylic acid is used to produce L-glutamic acid, adenosine 5'-monophosphate, guanosine 5'-monophosphate.
- Each of N-acetyl-D-glucosamine 6-phosphate, ADP-D-ribose is used to produce ATP, chitin.
- NAD(+) is used to produce 2-oxoglutaric acid, L-glutamic acid, NADH, ammonia.
- keto-D-fructose 6-phosphate is used to produce L-glutamic acid, alpha-D-glucosamine 6-phosphate.
- L-glutamic acid is used to produce 1-pyrroline-5-carboxylic acid, 2-oxoglutaric acid, 5-O-phosphono-alpha-D-ribofuranosyl diphosphate, ADP, ADP-D-ribose, L-alanine, L-aspartic acid, L-gamma-glutamyl-L-cysteine, L-glutamine, NAD(+), NADH, ammonia, gamma-aminobutyric acid, phosphate(3-), water.
- ammonia is used to produce ADP, L-glutamine, carbamoyl phosphate, phosphate(3-), phosphoric acid.
- succinic semialdehyde is used to produce 2-oxoglutaric acid, gamma-aminobutyric acid, succinic acid.
- carbon dioxide is used to produce ADP, carbamoyl phosphate, phosphoric acid.
- glutathione is used to produce glutathione disulfide.
- gamma-aminobutyric acid is used to produce L-glutamic acid, succinic semialdehyde.
- NADH is used to produce 1-pyrroline-5-carboxylic acid, NAD(+), water.
- L-alanine is used to produce L-glutamic acid, pyruvic acid.
- L-aspartic acid is used to produce L-glutamic acid, oxaloacetic acid.
- 5-O-phosphono-alpha-D-ribofuranosyl diphosphate is used to produce 5-phospho-beta-D-ribosylamine, L-glutamic acid.
- L-cysteine is used to produce ADP-D-ribose, L-gamma-glutamyl-L-cysteine.
- L-glutamine is used to produce 5-phospho-beta-D-ribosylamine, L-glutamic acid, NAD(+), alpha-D-glucosamine 6-phosphate, ammonia, carbamoyl phosphate, diphosphate(4-), guanosine 5'-monophosphate; adenosine 5'-monophosphate [PMID 911815, 1874447, 1998498, 2176490, 2564390, 2785919 and 25 more].
- deamido-NAD(+) is used to produce L-glutamic acid, NAD(+), diphosphate(4-); adenosine 5'-monophosphate [PMID 11579996, 11946484].
- carbonic acid is used to produce L-glutamic acid, carbamoyl phosphate.
- oxaloacetic acid is used to produce 2-oxoglutaric acid, L-aspartic acid.
- 2-oxoglutaric acid is used to produce L-glutamic acid, adenosine 5'-monophosphate, oxaloacetic acid, pyruvic acid, succinic semialdehyde.
- pyruvic acid is used to produce 2-oxoglutaric acid, L-alanine.
- 5-phospho-beta-D-ribosylamine is used to produce 5-O-phosphono-alpha-D-ribofuranosyl diphosphate, L-glutamine.
- ABAT controls production of 2-oxoglutaric acid, L-glutamic acid, gamma-aminobutyric acid, succinic semialdehyde.
- ALDH4A1 controls production of 1-pyrroline-5-carboxylic acid, L-glutamic acid, NAD(+), NADH, water.
- ALDH5A1 controls production of succinic acid.
- CAD controls production of L-glutamic acid, carbamoyl phosphate.
- CPS1 controls production of ADP, carbamoyl phosphate, phosphoric acid.
- EARS2 controls production of adenosine 5'-monophosphate.
- GAD1 controls production of gamma-aminobutyric acid [PMID 9634146, 11875278, 12376704, 15368530, 15571623].
- Each of GCLC, GCLM controls production of ADP-D-ribose, L-gamma-glutamyl-L-cysteine.
- GFPT1 controls production of alpha-D-glucosamine 6-phosphate [PMID 1460020, 10198162, 21310273]; L-glutamic acid.
- GLS2 controls production of L-glutamic acid; ammonia [PMID 17267261].
- GLUD1 controls production of 2-oxoglutaric acid, NADH, ammonia.
- GMPS controls production of L-glutamic acid, guanosine 5'-monophosphate; adenosine 5'-monophosphate [PMID 4073493].
- GNPNAT1 controls production of Coenzyme A, N-acetyl-D-glucosamine 6-phosphate.
- GOT2 controls production of 2-oxoglutaric acid, L-aspartic acid, L-glutamic acid, oxaloacetic acid.
- Each of GPT, GPT2 controls production of 2-oxoglutaric acid, L-glutamic acid, pyruvic acid; L-alanine [PMID 11863375].
- GSR controls production of glutathione [PMID 18638483]; glutathione disulfide.
- GSS controls production of glutathione [PMID 18487201].
- NADSYN1 controls production of L-glutamic acid, NAD(+), adenosine 5'-monophosphate, diphosphate(4-).
- NAGK controls production of ATP, chitin.
- PPAT controls production of 5-O-phosphono-alpha-D-ribofuranosyl diphosphate, 5-phospho-beta-D-ribosylamine, L-glutamic acid, L-glutamine.
- QARS1 controls production of adenosine 5'-monophosphate, diphosphate(4-).
- 1-pyrroline-5-carboxylic acid reacts with NAD(+), water.
- acetyl-CoA reacts with alpha-D-glucosamine 6-phosphate.
- water reacts with ATP, L-glutamic acid, L-glutamine, NAD(+), ammonia, deamido-NAD(+); carbon dioxide [PMID 7011879, 7574487, 7672338, 10677517, 10938543, 11101628 and 10 more].
- ATP reacts with L-glutamic acid, L-glutamine, ammonia, carbon dioxide, deamido-NAD(+).
- glycine reacts with L-gamma-glutamyl-L-cysteine.
- Each of 5'-xanthylic acid, keto-D-fructose 6-phosphate, 5-O-phosphono-alpha-D-ribofuranosyl diphosphate reacts with L-glutamine.
- N-acetyl-D-glucosamine 6-phosphate reacts with ADP-D-ribose.
- NAD(+) reacts with L-glutamic acid.
- L-glutamic acid reacts with 5-phospho-beta-D-ribosylamine, L-cysteine, NADH, ammonia, diphosphate(4-), oxaloacetic acid, pyruvic acid, succinic semialdehyde.
- ammonia reacts with carbon dioxide.
- Each of gamma-aminobutyric acid, L-alanine, L-aspartic acid reacts with 2-oxoglutaric acid.
- L-glutamine reacts with carbonic acid, deamido-NAD(+).
- diphosphate(4-) reacts with 5-phospho-beta-D-ribosylamine.
- Found in complexes with one another: GCLC, GCLM [PMID 9675072, 9841880, 14681455, 21657237].